A compound

Properties:
  Formula: C4H4OSR2

Reactions:
  4-Carboxy-3-alkylbut-2-enoyl-[acyl-carrier protein] <=> this compound + CO2 (R13225, EC 4.1.1.125)

This compound is 3-Alkylbut-2-enoyl-[acyl-carrier protein].
KEGG compound C22836
Also called: 3-Alkylbut-2-enoyl-[acp]

Comment:
  Generic compound in reaction hierarchy
  S-R = acyl-carrier protein

Cross-references:
  PubChem: 497620189
